N-decanoyl-(2S)-hydroxyglycine (cpd38264) in ModelSEED biochemistry

formula C12H22NO4, charge -1; SMILES CCCCCCCCCC(=O)N[C@@H](O)C(=O)[O-]; InChIKey TXYMGWWVRQYAHW-NSHDSACASA-M

Synonyms: (2S)-(caprinylamino)(hydroxy)acetate; (2S)-(decanoylamino)(hydroxy)acetate

ChEBI 142692

Formed in:
- O2 + 2 L-Ascorbate + N-decanoylglycine => H2O + 2 H+ + 2 Ascorbate radical + N-decanoyl-(2S)-hydroxyglycine (rxn54507)
Consumed in:
- N-decanoyl-(2S)-hydroxyglycine <=> Glyoxalate + decanamide (rxn54510)